A pathway curated in 195 organisms.

Members:
- Malformin synthetase mlfA (EC 6.3.2.-), 12 proteins
- Atrochrysone carboxyl ACP thioesterase (EC 3.1.2.-), 10 proteins: (3R)-atrochrysone 2-carbonyl-[ACP] + H2O = (3R)-atrochrysone 2-carboxylate + holo-[ACP] + H(+)
- Non-reducing polyketide synthase nscA (EC 2.3.1.-), 9 proteins
- Lactamase-like protein nscB (EC 3.1.-.-), 9 proteins
- FAD-dependent monooxygenase nscC (EC 1.-.-.-), 9 proteins
- Prenyltransferase nscD (EC 2.5.1.-), 9 proteins
- Atrochrysone carboxylic acid synthase (EC 2.3.1.-), 8 proteins: holo-[ACP] + 8 malonyl-CoA + 8 H(+) = (3R)-atrochrysone 2-carbonyl-[ACP] + 8 CO2 + 8 CoA + 2 H2O
- Atrochrysone carboxylic acid decarboxylase (EC 4.1.1.-), 6 proteins: (3R)-atrochrysone 2-carboxylate + H(+) = (3R)-atrochrysone + CO2
- Non-reducing polyketide synthase albA (EC 2.3.1.-), 3 proteins: 6 malonyl-CoA + acetyl-CoA + 6 H(+) = naphtopyrone YWA1 + 6 CO2 + 7 CoA + H2O
- O-methyltransferase pgmB (EC 2.1.1.-), 2 proteins
- Short chain dehydrogenase pgmD (EC 1.1.1.-), 2 proteins
- Methyltransferase pgmE (EC 2.1.1.-), 2 proteins
- FAD-linked oxidoreductase pgmH (EC 1.1.1.-), 2 proteins
- Hybrid PKS-NRPS synthetase pytA (EC 2.3.1.-, 6.3.2.-), 2 proteins
- Methyltransferase pytC (EC 2.1.1.-), 2 proteins
- Non-reducing polyketide synthase terA (EC 2.3.1.-), 2 proteins: 3 malonyl-CoA + acetyl-CoA + 2 H(+) = orsellinate + 3 CO2 + 4 CoA
- 6-hydroxymellein synthase terB (EC 2.3.1.-), 2 proteins
- FAD-dependent monooxygenase terC (EC 1.-.-.-), 2 proteins
- FAD-dependent monooxygenase terD (EC 1.-.-.-), 2 proteins
- Multicopper oxidase terE (EC 1.-.-.-), 2 proteins
- Highly reducing polyketide synthase sorA (EC 2.3.1.-), 2 proteins
- Non-reducing polyketide synthase sorB (EC 2.3.1.-), 2 proteins
- FAD-dependent monooxygenase sorC (EC 1.-.-.-), 2 proteins
- Highly reducing polyketide synthase xilA (EC 3.2.1.-), 2 proteins
- Cytochrome P450 monooxygenase xilC (EC 1.-.-.-), 2 proteins
- Cytochrome P450 monooxygenase CYP3 (EC 1.-.-.-), 2 proteins
- Non-reducing polyketide synthase adaA (EC 2.3.1.-), 2 proteins: holo-[ACP] + 9 malonyl-CoA + acetyl-CoA + 9 H(+) = 3-(2,4-dioxopentyl)-3,6,8,9-tetrahydroxy-1-oxo-1,2,3,4-tetrahydroanthracene-2-carboxyl-[ACP] + 9 CO2 + 10 CoA + 2 H2O
- Lactamase-like protein adaB (EC 3.1.-.-), 2 proteins: 3-(2,4-dioxopentyl)-2,3,6,8,9-pentahydroxy-1-oxo-1,2,3,4-tetrahydroanthracene-2-carboxyl-[ACP] = 2-acetyl-3,4a,8,10,11,12a-hexahydroxy-1,4,4a,5,12,12a-hexahydrotetracene-1,12-dione + holo-[ACP] + H(+)
- O-methyltransferase adaD (EC 2.1.1.-), 2 proteins: 2-acetyl-3,4a,8,10,11,12a-hexahydroxy-1,4,4a,5,12,12a-hexahydrotetracene-1,12-dione + S-adenosyl-L-methionine = TAN-1612 + S-adenosyl-L-homocysteine + H(+)
- Cytochrome P450 monooxygenase aunB (EC 1.-.-.-), 2 proteins: 2 fonsecin B + NADPH + O2 + H(+) = aurasperone B + NADP(+) + 2 H2O; 2 rubrofusarin B + NADPH + O2 + H(+) = aurasperone A + NADP(+) + 2 H2O
- O-methyltransferase aunD (EC 2.1.1.-), 2 proteins
- O-methyltransferase aunE (EC 2.1.1.-), 2 proteins
- Erythritol-mannosyl-transferase 1 (EC 2.4.1.-), 2 proteins
- Acyl-CoA-dependent acyltransferase MAC1 (EC 2.-.-.-), 2 proteins
- Acyl-CoA-dependent acyltransferase MAC2 (EC 2.-.-.-), 2 proteins
- Cytochrome P450 monooxygenase cyp1 (EC 1.-.-.-), 2 proteins
- Fatty acid synthase subunit alpha (EC 2.3.1.86, 1.1.1.100, 2.3.1.41), 2 proteins: acetyl-CoA + n malonyl-CoA + 2n NADPH + 4n H(+) = a long-chain-acyl-CoA + n CoA + n CO2 + 2n NADP(+).; a fatty acyl-[ACP] + malonyl-[ACP] + H(+) = a 3-oxoacyl-[ACP] + holo-[ACP] + CO2; a (3R)-hydroxyacyl-[ACP] + NADP(+) = a 3-oxoacyl-[ACP] + NADPH + H(+)
- Orsellinic acid synthase (EC 2.3.1.-), 2 proteins: 3 malonyl-CoA + acetyl-CoA + 2 H(+) = orsellinate + 3 CO2 + 4 CoA
- 5-OH-xanthotoxin synthase (EC 1.14.14.-), 2 proteins: xanthotoxin + reduced [NADPH--hemoprotein reductase] + O2 = 5-hydroxyxanthotoxin + oxidized [NADPH--hemoprotein reductase] + H2O + 2 H(+)
- Phenylalanine ammonia-lyase (EC 4.3.1.24), 2 proteins: L-phenylalanine = (E)-cinnamate + NH4(+)
- Echinulin prenyltransferase 1 (EC 2.5.1.-), 2 proteins: cyclo(L-tryptophyl-L-alanyl) + dimethylallyl diphosphate = preechinulin + diphosphate
- Echinulin prenyltransferase 2 (EC 2.5.1.-), 2 proteins: preechinulin + dimethylallyl diphosphate = tardioxopiperazine B + diphosphate; preechinulin + dimethylallyl diphosphate = tardioxopiperazine A + diphosphate; tardioxopiperazine A + dimethylallyl diphosphate = echinulin + diphosphate; tardioxopiperazine A + dimethylallyl diphosphate = variecolorin L + diphosphate; neoechinulin A + dimethylallyl diphosphate = variecolorin G + diphosphate; neoechinulin A + dimethylallyl diphosphate = isoechinulin A + diphosphate; isoechinulin A + dimethylallyl diphosphate = dehydroechinulin + diphosphate; neoechinulin B + dimethylallyl diphosphate = isoechinulin B + diphosphate
- Highly reducing polyketide synthase 40 (EC 2.3.1.-), 2 proteins
- Cytochrome P450 monooxygenase tenA (EC 1.-.-.-), 2 proteins
- Cytochrome P450 monooxygenase tenB (EC 1.-.-.-), 2 proteins
- Trans-enoyl reductase tenC (EC 1.-.-.-), 2 proteins
- Tenellin synthetase (EC 2.3.1.-, 6.3.2.-), 2 proteins
- Squalestatin tetraketide synthase (EC 2.3.1.-), 2 proteins
- Cytochrome P450 monooxygenase poxC (EC 1.-.-.-), 2 proteins
- Cytochrome P450 monooxygenase poxD (EC 1.-.-.-), 2 proteins
- Hybrid PKS-NRPS synthetase poxE (EC 2.3.1.-, 6.3.2.-), 2 proteins
- Thioesterase poxG (EC 2.3.1.-), 2 proteins
- Trans-enoyl reductase poxH (EC 1.-.-.-), 2 proteins
- Oxidoreductase poxI (EC 1.3.1.-), 2 proteins
- WD40 repeat protein poxJ, 2 proteins
- Hydroxylase/desaturase poxK (EC 1.-.-.-), 2 proteins
- Aminotransferase poxL (EC 2.6.1.-), 2 proteins
- Cytochrome P450 monooxygenase poxM (EC 1.-.-.-), 2 proteins
- Oxaleimides biosynthesis cluster protein N, 2 proteins
- Hydrolyase poxO (EC 3.7.1.-), 2 proteins
- Trans-enoyl reductase poxP (EC 1.-.-.-), 2 proteins
- Diels-Alderase poxQ (EC 5.5.1.-), 2 proteins
- Peramine synthetase ppzA (EC 2.3.2.-), 2 proteins: (S)-1-pyrroline-5-carboxylate + L-arginine + S-adenosyl-L-methionine + 2 ATP = peramine + 2 AMP + S-adenosyl-L-homocysteine + 2 diphosphate + H2O + 2 H(+)
- 2-oxoglutarate-Fe(II) type oxidoreductase ppzC (EC 1.14.11.-), 2 proteins: peramine + 2-oxoglutarate + O2 = 8-hydroxyperamine + succinate + CO2
- 2-oxoglutarate-Fe(II) type oxidoreductase ppzD (EC 1.14.11.-, 1.14.11.57), 2 proteins: L-proline + 2-oxoglutarate + O2 = trans-4-hydroxy-L-proline + succinate + CO2; L-proline + 2-oxoglutarate + O2 = trans-3-hydroxy-L-proline + succinate + CO2; D-proline + 2-oxoglutarate + O2 = cis-4-hydroxy-D-proline + succinate + CO2
- Cytochrome P450 monooxygenase ppzE (EC 1.-.-.-), 2 proteins
- Sulfotransferase ppzF (EC 2.8.2.-), 2 proteins
- Cytochrome P450 monooxygenase ppzG (EC 1.-.-.-), 2 proteins
- Alkylcitrate dehydratase phiI (EC 4.2.1.-), 2 proteins: (4E,11E)-2-hydroxytrideca-4,11-dien-1,2,3-tricarboxylate + 2 H(+) = [4-(deca-1,8-diyl)-2,5-dioxo-2,5-dihydro-3-furanyl]acetate + 2 H2O
- Hydrolase phiM (EC 3.1.2.-), 2 proteins
- Non-reducing polyketide synthase pks11 (EC 2.3.1.-), 2 proteins
- Non-reducing polyketide synthase pks12 (EC 2.3.1.-), 2 proteins
- L-tryptophan decarboxylase (EC 4.1.1.105), 2 proteins: L-tryptophan + H(+) = tryptamine + CO2
- Tryptamine 4-monooxygenase (EC 1.14.99.59), 2 proteins: tryptamine + AH2 + O2 = 4-hydroxytryptamine + A + H2O
- 4-hydroxytryptamine kinase (EC 2.7.1.-, 2.7.1.222), 2 proteins: 4-hydroxytryptamine + ATP = norbaeocystin + ADP + H(+); psilocin + ATP = psilocybin + ADP + H(+); 4-hydroxy-N,N,N-trimethyltryptamine + ATP = aeruginascin + ADP + H(+)
- Psilocybin synthase (EC 2.1.1.-, 2.1.1.345), 2 proteins: norbaeocystin + 2 S-adenosyl-L-methionine = psilocybin + 2 S-adenosyl-L-homocysteine + 2 H(+); norbaeocystin + S-adenosyl-L-methionine = baeocystin + S-adenosyl-L-homocysteine + H(+); baeocystin + S-adenosyl-L-methionine = psilocybin + S-adenosyl-L-homocysteine + H(+)
- Aminoacyl transferase sphA (EC 2.3.1.-), 2 proteins: aminomalonate + (3R)-hydroxyoctadeca-4,10-dienoyl-[ACP] = 3-oxopresphingofungin + holo-[ACP] + CO2
- Orsellinic acid synthase armB (EC 2.3.1.-), 2 proteins
- Magnesium-dependent glutamate N-prenyltransferase (EC 2.5.1.-), 2 proteins: (2E)-geranyl diphosphate + L-glutamate = N-geranyl-L-glutamate + diphosphate
- Alpha-ketoglutarate dependent kainoid synthase (EC 1.14.11.-), 2 proteins: N-(7'-carboxy-7'-demethylgeranyl)-L-glutamate + 2-oxoglutarate + O2 = isodomoate A + succinate + CO2 + H2O; N-geranyl-L-glutamate + 2-oxoglutarate + O2 = dainate A + succinate + CO2 + H2O
- 5-methylorsellinic acid synthase (EC 2.3.1.-), 1 protein: 3 malonyl-CoA + acetyl-CoA + S-adenosyl-L-methionine + H(+) = 5-methylorsellinate + S-adenosyl-L-homocysteine + 3 CO2 + 4 CoA
- Adenylate-forming reductase (EC 1.2.1.-), 1 protein: 5-methylorsellinate + NADPH + ATP + H(+) = 2,4-dihydroxy 5,6-dimethylbenzaldehyde + AMP + diphosphate + NADP(+)
- Cytochrome P450 monooxygenase ATEG_03631 (EC 1.-.-.-), 1 protein
- FAD-dependent monooxygenase ATEG_03635 (EC 1.-.-.-), 1 protein
- Azasperpyranone A biosynthesis cluster A protein ATEG_03636, 1 protein
- Highly reducing polyketide synthase ATEG_07659 (EC 2.3.1.-), 1 protein
- Non-reducing polyketide synthase ATEG_07661 (EC 2.3.1.-), 1 protein
- FAD-dependent monooxygenase ATEG_07662 (EC 1.-.-.-), 1 protein
- Trans-prenyltransferase abpB (EC 2.5.1.-, 2.5.1.35), 1 protein: aspulvinone E + 2 dimethylallyl diphosphate = aspulvinone H + 2 diphosphate; butyrolactone II + dimethylallyl diphosphate = butyrolactone I + diphosphate
- Nonribosomal peptide synthetase apvA (EC 2.3.1.-), 1 protein: 2 3-(4-hydroxyphenyl)pyruvate + AH2 + 2 ATP + O2 = aspulvinone E + A + 2 AMP + CO2 + 2 diphosphate + H2O + H(+)
- 6-methylsalicylate 1-monooxygenase atA (EC 1.14.99.-), 1 protein: 6-methylsalicylate + AH2 + O2 + H(+) = 3-methylcatechol + A + CO2 + H2O
- Glucose methanol choline oxidoreductase atC (EC 1.1.99.-), 1 protein: terremutin + A = terreate + AH2
- Epoxidase atD, 1 protein
- Cytochrome P450 monooxygenase atE (EC 1.14.-.-), 1 protein: 3-methylcatechol + AH2 + O2 = 3-methylbenzene-1,2,4-triol + A + H2O
- Cytochrome P450 monooxygenase atG (EC 1.-.-.-), 1 protein
- 6-methylsalicylic acid synthase (EC 2.3.1.165), 1 protein: 3 malonyl-CoA + acetyl-CoA + NADPH + 3 H(+) = 6-methylsalicylate + 3 CO2 + NADP(+) + 4 CoA + H2O
- Nonribosomal peptide synthetase atqA (EC 2.3.1.-), 1 protein
- Nonribosomal peptide synthetase btyA (EC 2.3.1.-), 1 protein: 2 3-(4-hydroxyphenyl)pyruvate + 2 ATP + H2O = (2S)-2-(4-hydoxybenzyl)-3-(4-hydroxyphenyl)-2-furonol carboxylate + 2 AMP + 2 diphosphate + H(+)
- Class II O-methyltransferase gedA (EC 2.1.1.283), 1 protein: emodin + S-adenosyl-L-methionine = questin + S-adenosyl-L-homocysteine + H(+); omega-hydroxyemodin + S-adenosyl-L-methionine = questinol + S-adenosyl-L-homocysteine + 2 H(+)
- Glutathione S-transferase-like protein gedE (EC 2.5.1.-), 1 protein
- Questin reductase gedF (EC 1.1.1.443), 1 protein: questin hydroquinone + NADP(+) = questin + NADPH + 2 H(+)
- Cryptic class III O-methyltransferase gedG (EC 2.1.1.-), 1 protein: demethylsulochrin + S-adenosyl-L-methionine = sulochrin + S-adenosyl-L-homocysteine
- Anthrone oxygenase gedH (EC 1.10.3.-), 1 protein: emodin anthrone + O2 = emodin + H2O + H(+)
- Decarboxylase gedI (EC 4.1.1.-), 1 protein: (3R)-atrochrysone 2-carboxylate + H(+) = (3R)-atrochrysone + CO2
- Dihydrogeodin oxidase (EC 1.10.3.-), 1 protein: 2 dihydrogeodin + O2 + 2 H(+) = 2 (+)-geodin + 2 H2O
- Questin hydroquinone dioxygenase gedK (EC 1.13.11.96), 1 protein: questin hydroquinone + O2 = demethylsulochrin + 2 H(+)
- Sulochrin halogenase gedL (EC 1.14.19.-), 1 protein: sulochrin + 2 FADH2 + 2 chloride + 2 O2 = dihydrogeodin + 2 FAD + 4 H2O + H(+)
- Non-reducing polyketide synthase pgmA (EC 2.3.1.-), 1 protein
- Cytochrome P450 monooxygenase pgmC (EC 1.-.-.-), 1 protein
- FAD-linked oxidoreductase pytB (EC 1.1.1.-), 1 protein
- Cytochrome P450 monooxygenase pytD (EC 1.14.14.-), 1 protein
- FAD-dependent monooxygenase pytG (EC 1.-.-.-), 1 protein
- Aspartic protease-like protein pytH (EC 3.4.23.-), 1 protein
- Non-reducing polyketide synthase tazA (EC 2.3.1.-), 1 protein
- Highly reducing polyketide synthase tazB (EC 2.3.1.-), 1 protein
- Probable esterase tazC (EC 3.1.2.-), 1 protein
- Probable acetyltransferase tazD (EC 2.3.2.-), 1 protein
- Trans-enoyl reductase tazE (EC 1.-.-.-), 1 protein
- FAD-binding monooxygenase tazF (EC 1.14.13.-), 1 protein
- FAD-linked oxidoreductase tazG (EC 1.-.-.-), 1 protein
- Dual trans-enoyl reductase/FAD-dependent monooxygenase tazHJ (EC 1.-.-.-), 1 protein
- Cytochrome P450 monooxygenase tazI (EC 1.-.-.-), 1 protein
- FAD-linked oxidoreductase tazL (EC 1.-.-.-), 1 protein
- Azaphilone biosynthesis cluster protein M, 1 protein
- Short chain dehydrogenase tazN (EC 1.1.1.-), 1 protein
- O-methyltransferase tazO (EC 2.1.1.-), 1 protein
- FAD-dependent monooxygenase tazP (EC 1.-.-.-), 1 protein
- Kelch-like protein terF, 1 protein
- Nonribosomal peptide synthetase tpzA (EC 6.3.2.-), 1 protein
- Indoleamine 2,3-dioxygenase tpzB (EC 1.13.11.52), 1 protein: D-tryptophan + O2 = N-formyl-D-kynurenine; L-tryptophan + O2 = N-formyl-L-kynurenine
- Tyrosinase P (EC 1.14.18.-), 1 protein: aspulvinone E + O2 = (5Z)-3-(3,4-dihydroxyphenyl)-5-[(3,4-dihydroxyphenyl)methylidene]-5-oxo-2,5-dihydrofuran-3-olate; aspulvinone E + O2 = (2Z)-2-[(3,4-dioxocyclohexa-1,5-dien-1-yl)methylidene]-4-(4-hydroxyphenyl)-5-oxo-2,5-dihydrofuran-3-olate + H2O
- FAD-dependent monooxygenase AacuC (EC 1.-.-.-), 1 protein
- Short chain dehydrogenase/reductase AacuD (EC 1.1.1.-), 1 protein
- Cytochrome P450 monooxygenase AacuE (EC 1.14.13.-), 1 protein
- Short-chain dehydrogenase/reductase AacuF (EC 1.1.1.-), 1 protein
- Anthrone oxygenase AacuG (EC 1.10.3.-), 1 protein: emodin anthrone + O2 = emodin + H2O + H(+)
- Baeyer-Villiger monooxygenase AacuH (EC 1.-.-.-), 1 protein
- Decarboxylase AacuI (EC 4.1.1.-), 1 protein: (3R)-atrochrysone 2-carboxylate + H(+) = (3R)-atrochrysone + CO2
- Scytalone dehydratase-like protein AacuK (EC 4.2.1.-), 1 protein
- Atrochrysone carboxylic acid synthase AacuL (EC 2.3.1.-), 1 protein: holo-[ACP] + 8 malonyl-CoA + 8 H(+) = (3R)-atrochrysone 2-carbonyl-[ACP] + 8 CO2 + 8 CoA + 2 H2O
- Atrochrysone carboxyl ACP thioesterase AacuM (EC 3.1.2.-), 1 protein: (3R)-atrochrysone 2-carbonyl-[ACP] + H2O = (3R)-atrochrysone 2-carboxylate + holo-[ACP] + H(+)
- Short chain dehydrogenase/reductase AacuN (EC 1.3.1.-), 1 protein: 3,8,9,10-tetrahydroxy-6-methyl-1,4-dihydroanthracen-1-one + NADPH + H(+) = (3R)-3,8,9,10-tetrahydroxy-6-methyl-1,2,3,4-tetrahydroanthracen-1-one + NADP(+)
- Monooxygenase AacuO (EC 1.-.-.-), 1 protein
- Monooxygenase AacuP (EC 1.-.-.-), 1 protein
- Methyltransferase AacuQ (EC 2.1.1.-), 1 protein
- Nonribosomal peptide synthetase aacA (EC 6.3.2.-), 1 protein: N-methyl-L-alanine + L-kynurenine + 2 ATP = aspkyncin + 2 AMP + 2 diphosphate + 2 H(+)
- N-methyltransferase aacB (EC 2.1.1.-), 1 protein: L-alanine + S-adenosyl-L-methionine = N-methyl-L-alanine + S-adenosyl-L-homocysteine + H(+)
- Highly reducing polyketide synthase acrA (EC 2.3.1.-), 1 protein
- Nonribosomal peptide synthetase acrB (EC 6.3.2.-), 1 protein
- Hydrolase acrC (EC 3.7.1.-), 1 protein
- Cytochrome P450 monooxygenase acrD (EC 1.-.-.-), 1 protein
- FAD-binding monooxygenase acrE (EC 1.14.13.-), 1 protein
- Cytochrome P450 monooxygenase acrF (EC 1.-.-.-), 1 protein
- O-methyltransferase acrG (EC 2.1.1.-), 1 protein
- 6-methylsalicylic acid synthase acuA (EC 2.3.1.165), 1 protein: 3 malonyl-CoA + acetyl-CoA + NADPH + 3 H(+) = 6-methylsalicylate + 3 CO2 + NADP(+) + 4 CoA + H2O
- 6-methylsalicylic acid decarboxylase acuB (EC 4.1.1.52), 1 protein: 6-methylsalicylate + H(+) = 3-methylphenol + CO2
- Cytochrome P450 monooxygenase acuC (EC 1.-.-.-), 1 protein: 3-methylphenol + reduced [NADPH--hemoprotein reductase] + O2 = 3-hydroxybenzyl alcohol + oxidized [NADPH--hemoprotein reductase] + H2O + H(+)
- Cytochrome P450 monooxygenase acuD (EC 1.-.-.-), 1 protein: 3-hydroxybenzyl alcohol + reduced [NADPH--hemoprotein reductase] + O2 = gentisyl alcohol + oxidized [NADPH--hemoprotein reductase] + H2O + H(+)
- Oxidoreductase acuE (EC 1.-.-.-), 1 protein
- Oxidoreductase acuF (EC 1.-.-.-), 1 protein
- GMC-type oxidoreductase acuG (EC 1.1.-.-), 1 protein
- Dehydrogenase acuH (EC 1.-.-.-), 1 protein
- Serine-type carboxypeptidase acuI (EC 3.4.16.-), 1 protein
- Dioxygenase aneA (EC 1.14.11.-), 1 protein: aculene D + 2-oxoglutarate + O2 = aculene C + succinate + CO2 + H2O; aculene B + 2-oxoglutarate + O2 = aculene A + succinate + CO2 + H2O
- Nonribosomal peptide synthetase aneB (EC 6.2.1.53), 1 protein: holo-[peptidyl-carrier protein] + L-proline + ATP = L-prolyl-[peptidyl-carrier protein] + AMP + diphosphate
- Terpene cyclase aneC (EC 4.2.3.-), 1 protein: (2E,6E)-farnesyl diphosphate = dauca-4,7-diene + diphosphate
- Cytochrome P450 monooxygenase aneD (EC 1.-.-.-), 1 protein: asperaculane D + reduced [NADPH--hemoprotein reductase] + O2 = asperaculane E + oxidized [NADPH--hemoprotein reductase] + H2O + H(+)
- Thiohydrolase aneE (EC 3.1.-.-), 1 protein: aculene D + L-prolyl-[peptidyl-carrier protein] = aculene B + holo-[peptidyl-carrier protein]; aculene C + L-prolyl-[peptidyl-carrier protein] = aculene A + holo-[peptidyl-carrier protein]
- Cytochrome P450 monooxygenase aneF (EC 1.-.-.-), 1 protein: dauca-4,7-diene + 3 reduced [NADPH--hemoprotein reductase] + 3 O2 = asperaculane D + 3 oxidized [NADPH--hemoprotein reductase] + 4 H2O + 4 H(+)
- Cytochrome P450 monooxygenase aneG (EC 1.-.-.-), 1 protein: asperaculane E + reduced [NADPH--hemoprotein reductase] + O2 = asperaculane G + oxidized [NADPH--hemoprotein reductase] + H2O + H(+); asperaculane G + reduced [NADPH--hemoprotein reductase] + O2 = aculene D + oxidized [NADPH--hemoprotein reductase] + CO2 + 2 H2O; asperaculane E + 2 reduced [NADPH--hemoprotein reductase] + 2 O2 = aculene D + 2 oxidized [NADPH--hemoprotein reductase] + CO2 + 3 H2O + H(+)
- Proline iminopeptidase aneH (EC 3.4.11.5), 1 protein: Release of N-terminal proline from a peptide.
- Aminoacyl-CoA ligase (EC 6.2.1.2, 6.2.1.78), 1 protein: (3R)-beta-phenylalanine + ATP + CoA = (3R)-3-amino-3-phenylpropanoyl-CoA + AMP + diphosphate; a medium-chain fatty acid + ATP + CoA = a medium-chain fatty acyl-CoA + AMP + diphosphate
- FAD-linked oxidoreductase sorD (EC 1.1.1.-), 1 protein
- Methyltransferase/ribosomally synthesized type III borosin cyclic peptide precursor aboMAa (EC 2.1.1.-), 1 protein
- Indoleamine 2,3-dioxygenase acdA (EC 1.13.11.52), 1 protein: L-tryptophan + O2 = N-formyl-L-kynurenine
- PKS-NRPS hybrid synthetase acdB (EC 2.3.1.-), 1 protein
- Kynurenine 3-monooxygenase acdD (EC 1.14.13.9), 1 protein: L-kynurenine + NADPH + O2 + H(+) = 3-hydroxy-L-kynurenine + NADP(+) + H2O
- Polyketide synthase-nonribosomal peptide synthetase ACE1 (EC 2.3.1.-, 6.3.2.-), 1 protein
- Cytochrome P450 monooxygenase CYP1 (EC 1.-.-.-), 1 protein
- Cytochrome P450 monooxygenase CYP4 (EC 1.-.-.-), 1 protein
- Cytochrome P450 monooxygenase CYP2 (EC 1.-.-.-), 1 protein
- O-methyltransferase OME1 (EC 2.1.1.-), 1 protein
- Diels-Alderase ORF3 (EC 5.5.1.-), 1 protein
- Hydrolase ORFZ (EC 3.7.1.-), 1 protein
- Short-chain dehydrogenase/reductase OXR1 (EC 1.1.1.-), 1 protein
- FAD-linked oxidoreductase OXR2 (EC 1.-.-.-), 1 protein
- Trans-enoyl reductase RAP1 (EC 1.-.-.-), 1 protein
- Trans-enoyl reductase RAP2 (EC 1.-.-.-), 1 protein
- Physcion biosynthesis cluster O-methyltransferase (EC 2.1.1.-), 1 protein: emodin + S-adenosyl-L-methionine = physcion + S-adenosyl-L-homocysteine
- Cytochrome P450 monooxygenase MO6277 (EC 1.14.14.196), 1 protein: polyporic acid + reduced [NADPH--hemoprotein reductase] + O2 = ascocorynin + oxidized [NADPH--hemoprotein reductase] + H2O + H(+)
- Nonribosomal peptide synthetase acyN (EC 6.4.1.11), 1 protein: 2 3-phenylpyruvate + 2 ATP = polyporic acid + 2 AMP + 2 diphosphate + H(+)
- FAD-dependent monooxygenase adaC (EC 1.-.-.-), 1 protein: 3-(2,4-dioxopentyl)-3,6,8,9-tetrahydroxy-1-oxo-1,2,3,4-tetrahydroanthracene-2-carboxyl-[ACP] + NADPH + O2 + H(+) = 3-(2,4-dioxopentyl)-2,3,6,8,9-pentahydroxy-1-oxo-1,2,3,4-tetrahydroanthracene-2-carboxyl-[ACP] + NADP(+) + H2O
- Trans-enoyl reductase caaB (EC 1.-.-.-), 1 protein
- Cytochrome P450 monooxygenase caaC (EC 1.14.-.-), 1 protein
- 2-oxoglutarate-dependent dioxygenase caaD (EC 1.14.-.-), 1 protein
- Non-reducing polyketide synthase epaA (EC 2.3.1.-), 1 protein
- Phenylacetyl-CoA ligase epaB (EC 6.2.1.-), 1 protein
- O-acetyltransferase epaC (EC 2.3.1.-), 1 protein
- O-methyltransferase kntB (EC 2.1.1.-), 1 protein
- Bicoumarin synthase ktnC (EC 1.14.-.-), 1 protein: 2 7-demethylsiderin + NADPH + O2 = orlandin + NADP(+) + 2 H2O
- Kotanin synthase (EC 2.3.1.-), 1 protein
- Dehydrogenase orf1 (EC 1.-.-.-), 1 protein
- Cytochrome P450 monooxygenase orf2 (EC 1.-.-.-), 1 protein
- FAD-dependent monooxygenase orf3 (EC 1.-.-.-), 1 protein
- Hybrid PKS-NRPS synthetase pynA (EC 2.3.1.-, 6.3.2.-), 1 protein
- FAD-linked oxidoreductase pynB (EC 1.1.1.-), 1 protein
- Methyltransferase pynC (EC 2.1.1.-), 1 protein
- Cytochrome P450 monooxygenase pynD (EC 1.14.14.-), 1 protein
- Oxidase pynE (EC 1.-.-.-), 1 protein
- FAD-dependent monooxygenase pynG (EC 1.-.-.-), 1 protein
- Aspartic protease-like protein pynH (EC 3.4.23.-), 1 protein
- Thioesterase pynI (EC 3.1.-.-), 1 protein
- FAD-dependent monooxygenase adaC (EC 1.14.14.-), 1 protein: 3-(2,4-dioxopentyl)-3,6,8,9-tetrahydroxy-1-oxo-1,2,3,4-tetrahydroanthracene-2-carboxyl-[ACP] + NADPH + O2 + H(+) = 3-(2,4-dioxopentyl)-2,3,6,8,9-pentahydroxy-1-oxo-1,2,3,4-tetrahydroanthracene-2-carboxyl-[ACP] + NADP(+) + H2O
- Aconitate-delta-isomerase 1 (EC 5.-.-.-), 1 protein
- Acetyltransferase MATC1 (EC 2.3.1.-), 1 protein
- Glyoxalase domain-containing protein RDO1, 1 protein
- Trans-aconitate decarboxylase 1 (EC 4.1.1.113), 1 protein: trans-aconitate + H(+) = itaconate + CO2
- Fatty acid hydroxylase ahd1 (EC 1.-.-.-), 1 protein
- Cytochrome P450 monooxygenase cayp2 (EC 1.-.-.-), 1 protein
- Fatty acid synthase 2 (EC 2.3.1.-), 1 protein
- Probable alcohol acetyltransferase orf1 (EC 2.3.1.-), 1 protein
- Ustilagic acid biosynthesis cluster protein orf2, 1 protein
- Ustilagic acid biosynthesis cluster protein orf3, 1 protein
- Acyltransferase uat1 (EC 2.3.1.-), 1 protein
- Glycosyltransferase ugt1 (EC 2.4.1.-), 1 protein
- Fatty acid hydroxylase uhd1 (EC 1.-.-.-), 1 protein
- Highly reducing polyketide synthase AN6791 (EC 2.3.1.-), 1 protein
- Esterase AN6793 (EC 3.1.-.-), 1 protein
- Iterative polyketide synthase afoE (EC 2.3.1.-), 1 protein: (3E,5E,7S)-5,7-dimethyl-2-oxonona-3,5-dienyl-[ACP] + 4 malonyl-CoA + AH2 + S-adenosyl-L-methionine + 3 H(+) = 6-[(3E,5E,7S)-5,7-dimethyl-2-oxonona-3,5-dienyl]-2,4-dihydroxy-3-methylbenzaldehyde + holo-[ACP] + A + S-adenosyl-L-homocysteine + 4 CO2 + 4 CoA + H2O
- Hybrid PKS-NRPS synthetase apdA (EC 2.3.1.-, 6.3.2.-), 1 protein
- Cytochrome P450 monooxygenase apdB (EC 1.-.-.-), 1 protein
- Trans-enoyl reductase apdC (EC 1.-.-.-), 1 protein
- FAD-dependent monooxygenase apdD (EC 1.-.-.-), 1 protein
- Cytochrome P450 monooxygenase apdE (EC 1.-.-.-), 1 protein
- Acyl-CoA dehydrogenase apdG (EC 1.-.-.-), 1 protein
- Non-reducing polyketide synthase aptA (EC 2.3.1.-), 1 protein: holo-[ACP] + 8 malonyl-CoA + acetyl-CoA + 8 H(+) = 3,6,8,9-tetrahydroxy-1-oxo-3-(2-oxopropyl)-1,2,3,4-tetrahydroanthracene-2-carboxyl-[ACP] + 8 CO2 + 9 CoA + 2 H2O
- Bifunctional metallo-beta-lactamase-type thioesterase aptB (EC 3.1.-.-), 1 protein: 2,3,6,8,9-pentahydroxy-1-oxo-3-(2-oxopropyl)-1,2,3,4-tetrahydroanthracene-2-carboxyl-[ACP] + H2O = 2,3,6,8,9-pentahydroxy-1-oxo-3-(2-oxopropyl)-1,2,3,4-tetrahydroanthracene-2-carboxylate + holo-[ACP] + H(+)
- FAD-dependent monooxygenase aptC (EC 1.14.14.-), 1 protein: 3,6,8,9-tetrahydroxy-1-oxo-3-(2-oxopropyl)-1,2,3,4-tetrahydroanthracene-2-carboxyl-[ACP] + NADPH + O2 + H(+) = 2,3,6,8,9-pentahydroxy-1-oxo-3-(2-oxopropyl)-1,2,3,4-tetrahydroanthracene-2-carboxyl-[ACP] + NADP(+) + H2O
- Isochorismatase-like protein asqB (EC 3.-.-.-), 1 protein: [(1'E)-5'-(3',3'-dimethyloxiran-2'-yl)-3'-hydroxy-3'-methylpent-1'-en-1'-yl]-quinolinone B = yaequinolone C
- Dehydratase asqC (EC 4.2.1.-), 1 protein: [(1'E)-5'-(3',3'-dimethyloxiran-2'-yl)-3'-hydroxy-3'-methylpent-1'-en-1'-yl]-quinolinone B = (1'E,3'E)-5-(3,3-dimethyloxiran-2-yl)-3-methylhexa-1,3-dienyl-quinolinone B + H2O
- O-methyltransferase asqD (EC 2.1.1.-), 1 protein
- Short chain dehydrogenase asqE (EC 1.1.1.1), 1 protein: a primary alcohol + NAD(+) = an aldehyde + NADH + H(+); a secondary alcohol + NAD(+) = a ketone + NADH + H(+)
- FAD-dependent monooxygenase asqG (EC 1.-.-.-), 1 protein: [(1'E)-3'-hydroxy-3',7'-dimethylocta-1',6'-dien-1'-yl]-quinolinone B + NADPH + O2 + H(+) = [(1'E)-5'-(3',3'-dimethyloxiran-2'-yl)-3'-hydroxy-3'-methylpent-1'-en-1'-yl]-quinolinone B + NADP(+) + H2O
- FAD-linked oxidoreductase asqF (EC 1.1.99.-), 1 protein: peniprequinolone + A = yaequinolone E + AH2
- Prenyltransferase asqH1 (EC 2.5.1.-), 1 protein: quinolinone B + dimethylallyl diphosphate = peniprequinolone + diphosphate
- Prenyltransferase asqH2 (EC 2.5.1.-), 1 protein: yaequinolone E + dimethylallyl diphosphate + H2O = [(1'E)-3'-hydroxy-3',7'-dimethylocta-1',6'-dien-1'-yl]-quinolinone B + diphosphate
- Cyclopenase asqI (EC 4.1.99.27), 1 protein: (-)-cyclopenine = viridicatin + methyl isocyanate + H(+); (-)-4'-methoxycyclopenine = 4'-methoxyviridicatin + methyl isocyanate + H(+)
- Iron/alpha-ketoglutarate-dependent dioxygenase asqJ (EC 1.14.11.81), 1 protein: (-)-4'-methoxycyclopeptine + 2-oxoglutarate + O2 = (Z)-4'-methoxydehydrocyclopeptine + succinate + CO2 + H2O; (Z)-4'-methoxydehydrocyclopeptine + 2-oxoglutarate + O2 = (-)-4'-methoxycyclopenine + succinate + CO2; (-)-cyclopeptine + 2-oxoglutarate + O2 = (Z)-dehydrocyclopeptine + succinate + CO2 + H2O; (Z)-dehydrocyclopeptine + 2-oxoglutarate + O2 = (-)-cyclopenine + succinate + CO2
- Nonribosomal peptide synthetase asqK (EC 6.3.2.-, 6.3.2.40), 1 protein: O-methyl-L-tyrosine + anthranilate + S-adenosyl-L-methionine + 2 ATP = (-)-4'-methoxycyclopeptine + 2 AMP + S-adenosyl-L-homocysteine + 2 diphosphate + 2 H(+); anthranilate + L-phenylalanine + S-adenosyl-L-methionine + 2 ATP = cyclopeptine + 2 AMP + S-adenosyl-L-homocysteine + 2 diphosphate + 2 H(+)
- Cytochrome P450 monooxygenase asqL (EC 1.-.-.-), 1 protein
- Monooxygenase asqM (EC 1.-.-.-), 1 protein
- O-methyltransferase asqN (EC 2.1.1.-), 1 protein
- Quinolone epoxide rearrangement protein asqO (EC 4.2.-.-), 1 protein: (1'E,3'E)-5-(3,3-dimethyloxiran-2-yl)-3-methylhexa-1,3-dienyl-quinolinone B = aspoquinolone A; (1'E,3'E)-5-(3,3-dimethyloxiran-2-yl)-3-methylhexa-1,3-dienyl-quinolinone B = aspoquinolone B
- Nonribosomal peptide synthetase atnA (EC 6.3.2.-), 1 protein
- Aspercryptin biosynthesis cluster protein B, 1 protein
- MFS efflux pump atnC, 1 protein
- Short chain dehydrogenase atnD (EC 1.1.1.-), 1 protein
- Cytochrome P450 monooxygenase atnE (EC 1.-.-.-), 1 protein
- Branched-chain-amino-acid aminotransferase atnH (EC 2.6.1.-), 1 protein
- Probable lipid transporter atnI, 1 protein
- Aminotransferase atnJ (EC 2.6.1.-), 1 protein
- Aspercryptin biosynthesis cluster protein K, 1 protein
- Fatty acid synthase beta subunit aflB (EC 2.3.1.86, 4.2.1.59, 1.3.1.9, 2.3.1.38, 2.3.1.39, 3.1.2.14), 1 protein: acetyl-CoA + n malonyl-CoA + 2n NADPH + 4n H(+) = a long-chain-acyl-CoA + n CoA + n CO2 + 2n NADP(+).; holo-[ACP] + acetyl-CoA = acetyl-[ACP] + CoA; holo-[ACP] + malonyl-CoA = malonyl-[ACP] + CoA; a (3R)-hydroxyacyl-[ACP] = a (2E)-enoyl-[ACP] + H2O; a 2,3-saturated acyl-[ACP] + NAD(+) = a (2E)-enoyl-[ACP] + NADH + H(+); (9Z)-octadecenoyl-[ACP] + H2O = (9Z)-octadecenoate + holo-[ACP] + H(+)
- FAD-dependent monooxygenase dbaB (EC 1.-.-.-), 1 protein
- Derivative of benzaldehyde biosynthesis cluster protein C, 1 protein
- Esterase dbaE (EC 3.1.2.-), 1 protein
- FAD-dependent oxidoreductase dbaF (EC 1.21.-.-), 1 protein
- FAD-dependent monooxygenase dbaH (EC 1.-.-.-), 1 protein
- Non-reducing polyketide synthase dbaI (EC 2.3.1.-), 1 protein: 4 malonyl-CoA + acetyl-CoA + AH2 + S-adenosyl-L-methionine + 3 H(+) = 2,4-dihydroxy-3-methyl-6-(2-oxopropyl)benzaldehyde + A + S-adenosyl-L-homocysteine + 4 CO2 + 5 CoA + H2O
- Nonribosomal peptide synthetase inpA (EC 6.3.2.-), 1 protein
- Nonribosomal peptide synthetase inpB, 1 protein
- Acyl-CoA ligase inpC (EC 6.2.1.-), 1 protein
- Esterase inpF (EC 3.1.2.-), 1 protein
- Scytalone dehydratase-like protein mdpB (EC 4.2.1.-), 1 protein
- Short chain dehydrogenase mdpC (EC 1.3.1.-), 1 protein: 3,8,9,10-tetrahydroxy-6-methyl-1,4-dihydroanthracen-1-one + NADPH + H(+) = (3R)-3,8,9,10-tetrahydroxy-6-methyl-1,2,3,4-tetrahydroanthracen-1-one + NADP(+)
- Decarboxylase (EC 4.1.1.-), 1 protein: (3R)-atrochrysone 2-carboxylate + H(+) = (3R)-atrochrysone + CO2
- Anthrone oxygenase (EC 1.10.3.-), 1 protein: emodin anthrone + O2 = emodin + H2O + H(+)
- Glutathione S-transferase mdpJ (EC 2.5.1.-), 1 protein
- Oxidoreductase mdpK (EC 1.-.-.-), 1 protein
- Baeyer-Villiger oxidase mdpL (EC 1.-.-.-), 1 protein
- Microperfuranone synthase (EC 2.3.1.-), 1 protein
- Non-reducing polyketide synthase ndlA (EC 2.3.1.-), 1 protein: holo-[ACP] + 6 malonyl-CoA + acetyl-CoA + 6 H(+) = 3,5,7,9,11,13-hexaoxotetradecanoyl-[ACP] + 6 CO2 + 7 CoA; holo-[ACP] + 5 malonyl-CoA + acetyl-CoA + 5 H(+) = 3,5,7,9,11-pentaoxododecanoyl-[ACP] + 5 CO2 + 6 CoA
- Thioesterase ndlB (EC 3.1.2.-), 1 protein: 3,5,7,9,11,13-hexaoxotetradecanoyl-[ACP] = dehydrocitreoisocoumarin + holo-[ACP] + H2O; 3,5,7,9,11-pentaoxododecanoyl-[ACP] = 6,8-dihydroxy-3-(2-oxopropyl)-isocoumarin + holo-[ACP] + H2O
- Short chain dehydrogenase ndlC (EC 1.1.1.-), 1 protein
- Nonribosomal peptide synthetase nlsA (EC 6.3.2.-), 1 protein
- Tryptophan dimethylallyltransferase nptA (EC 2.5.1.34), 1 protein: dimethylallyl diphosphate + L-tryptophan = 4-(3-methylbut-2-enyl)-L-tryptophan + diphosphate
- Decarboxylase orsB (EC 4.1.1.-), 1 protein
- Tyrosinase-like protein orsC (EC 1.14.-.-), 1 protein
- Non-reducing polyketide synthase pkdA (EC 2.3.1.-), 1 protein: propanoyl-CoA + 3 malonyl-CoA + AH2 + 2 S-adenosyl-L-methionine + H(+) = 2-ethyl-4,6-dihydroxy-3,5-dimethylbenzaldehyde + A + 2 S-adenosyl-L-homocysteine + 3 CO2 + 4 CoA + H2O
- Non-reducing polyketide synthase pkfA (EC 2.3.1.-), 1 protein: 3 malonyl-CoA + acetyl-CoA + AH2 + 3 H(+) = orsellinaldehyde + A + 3 CO2 + 4 CoA + H2O
- Short-chain dehydrogenase/reductase pkfC (EC 1.1.1.-), 1 protein
- FAD-dependent monooxygenase pkfD (EC 1.-.-.-), 1 protein
- Dehydrogenase pkfF (EC 1.1.-.-), 1 protein
- Cytochrome P450 monooxygenase pkfB (EC 1.-.-.-), 1 protein
- Prenyltransferase pkfE (EC 2.5.1.-), 1 protein
- Non-reducing polyketide synthase pkhA (EC 2.3.1.-), 1 protein: (2E,4E,6E)-octa-2,4,6-trienyl-[ACP] + 4 malonyl-CoA + AH2 + 3 H(+) = 2,4-dihydroxy-6-[(3E,5E,7E)-2-oxonona-3,5,7-trienyl]benzaldehyde + holo-[ACP] + A + 4 CO2 + 4 CoA + H2O
- Highly reducing polyketide synthase pkhB (EC 2.3.1.-), 1 protein
- Non-reducing polyketide synthase pkiA (EC 2.3.1.-), 1 protein: decanoyl-[ACP] + 4 malonyl-CoA + AH2 + S-adenosyl-L-methionine + 3 H(+) = 2,4-dihydroxy-3-methyl-6-(2-oxoundecyl)benzaldehyde + holo-[ACP] + A + S-adenosyl-L-homocysteine + 4 CO2 + 4 CoA + H2O
- Fatty acid synthase alpha subunit pkiB (EC 2.3.1.86, 1.1.1.100, 2.3.1.41), 1 protein: acetyl-CoA + n malonyl-CoA + 2n NADPH + 4n H(+) = a long-chain-acyl-CoA + n CoA + n CO2 + 2n NADP(+).; a fatty acyl-[ACP] + malonyl-[ACP] + H(+) = a 3-oxoacyl-[ACP] + holo-[ACP] + CO2; a (3R)-hydroxyacyl-[ACP] + NADP(+) = a 3-oxoacyl-[ACP] + NADPH + H(+)
- Fatty acid synthase beta subunit pkiC (EC 2.3.1.86, 4.2.1.59, 1.3.1.9, 2.3.1.38, 2.3.1.39, 3.1.2.14), 1 protein: acetyl-CoA + n malonyl-CoA + 2n NADPH + 4n H(+) = a long-chain-acyl-CoA + n CoA + n CO2 + 2n NADP(+).; holo-[ACP] + acetyl-CoA = acetyl-[ACP] + CoA; holo-[ACP] + malonyl-CoA = malonyl-[ACP] + CoA; a (3R)-hydroxyacyl-[ACP] = a (2E)-enoyl-[ACP] + H2O; a 2,3-saturated acyl-[ACP] + NAD(+) = a (2E)-enoyl-[ACP] + NADH + H(+); (9Z)-octadecenoyl-[ACP] + H2O = (9Z)-octadecenoate + holo-[ACP] + H(+)
- FAD-dependent monooxygenase sdcF (EC 1.-.-.-), 1 protein
- Highly reducing polyketide synthase sdgA (EC 2.3.1.-), 1 protein
- FAD-dependent monooxygenase sdgC (EC 1.-.-.-), 1 protein
- Terpene cyclase sdgD (EC 5.4.99.-), 1 protein
- Didemethylasterriquinone D synthetase tdiA (EC 6.4.1.12), 1 protein: 2 indole-3-pyruvate + 2 ATP = didemethylasterriquinone D + 2 AMP + 2 diphosphate + H(+)
- Indole prenyltransferase tdiB (EC 2.5.1.-), 1 protein: didemethylasterriquinone D + dimethylallyl diphosphate = asterriquinone C1 + diphosphate

Pathway: Secondary metabolite biosynthesis. (part 1 of 4)
